MNXR191674: reaction in the MetaNetX namespace

Reaction: 7beta-hydroxy-3-oxochol-4-enate = 3-oxochola-4,6-dien-24-oate + H2O
Mass and charge balanced.
Compounds:
- 7beta-hydroxy-3-oxochol-4-enate (MNXM1132314; metacycM:CPD-23245), C24H35O4, charge -1, SMILES C[C@H](CCC(=O)[O-])[C@H]1CC[C@H]2[C@@H]3[C@@H](O)CC4=CC(=O)CC[C@]4(C)[C@H]3CC[C@]12C
- 3-oxochola-4,6-dien-24-oate (MNXM36743; chebi:87748), C24H33O3, charge -1, SMILES C[C@H](CCC(=O)[O-])[C@H]1CC[C@H]2[C@@H]3C=CC4=CC(=O)CC[C@]4(C)[C@H]3CC[C@]12C
- H2O (WATER; mnx:WATER), H2O, charge 0, SMILES [H]O[H]
EC numbers: 4.2.1.M3

The same reaction in each source database:
- MetaCyc RXN-17419: 7beta-hydroxy-3-oxochol-4-enate => 3-oxochol-4,6-dienoate + H2O
